# Timd2
Organism: Mus musculus
Protein name: T-cell immunoglobulin and mucin domain-containing protein 2

Ligands in cell-cell communication lists:
- Sema4a (Semaphorin-4A): listed by CellChatDB v2, ConnectomeDB2025; SEMA4 signalling; cell-cell contact; PMID 22325954, 12374982